Pathway: LPS lipid A biosynthesis
Organism: Streptococcus pneumoniae serotype 2 (strain D39 / NCTC 7466)

Class: Bacterial outer membrane biogenesis

Member: Bifunctional protein GlmU, gene glmU (SPD_0874), UniProt Q04KU2, EC 2.7.7.23, 2.3.1.157
  alpha-D-glucosamine 1-phosphate + acetyl-CoA = N-acetyl-alpha-D-glucosamine 1-phosphate + CoA + H(+) [RHEA:13725]
  N-acetyl-alpha-D-glucosamine 1-phosphate + UTP + H(+) = UDP-N-acetyl-alpha-D-glucosamine + diphosphate [RHEA:13509]
  Cofactors: Mg(2+)
  Location: Cytoplasm
  Evidence for the pathway: by sequence model
